ANTKMT
Organism: Homo sapiens
Identifier: Q9BQD7
Protein name: Adenine nucleotide translocase lysine N-methyltransferase

Regulation collected from pathway and interaction resources:
- Transcription factors without a cited paper, each regulates transcription of ANTKMT: E2F4 [ARACNe-GTEx, PAZAR, RegNetwork, TRED, DoRothEA confidence A]

Intercellular roles and location: intracellular, transmembrane, transmembrane predicted